CTP biosynthesis via de novo pathway in Xanthomonas euvesicatoria pv. vesicatoria (strain 85-10) (Xanthomonas campestris pv. vesicatoria)

Class: Pyrimidine metabolism

Sub-pathway: UDP from UMP (UMPK route)
Step 1 of 1: Uridylate kinase, gene pyrH (XCV1476), UniProt Q3BVK6, EC 2.7.4.22
  UMP + ATP = UDP + ADP [RHEA:24400]
  Regulation: Inhibited by UTP.
  Location: Cytoplasm
  Evidence for the pathway: by sequence model

Sub-pathway: CTP from UDP
Step 2 of 2: CTP synthase, gene pyrG (XCV1749), UniProt Q3BUT3, EC 6.3.4.2
  UTP + L-glutamine + ATP + H2O = CTP + L-glutamate + ADP + phosphate + 2 H(+) [RHEA:26426]
  L-glutamine + H2O = L-glutamate + NH4(+) [RHEA:15889]
  UTP + NH4(+) + ATP = CTP + ADP + phosphate + 2 H(+) [RHEA:16597]
  Regulation: Allosterically activated by GTP, when glutamine is the substrate; GTP has no effect on the reaction when ammonia is the substrate. The allosteric effector GTP functions by stabilizing the protein conformation that binds the tetrahedral intermediate(s) formed during glutamine hydrolysis. Inhibited by the product CTP, via allosteric rather than competitive inhibition.
  Function: Catalyzes the ATP-dependent amination of UTP to CTP with either L-glutamine or ammonia as the source of nitrogen. Regulates intracellular CTP levels through interactions with the four ribonucleotide triphosphates.
  Evidence for the pathway: by sequence model
